Reaction: (2E)-geranyl diphosphate = diphosphate + (-)-2-carene
Mass and charge balanced.
Compounds:
- (2E)-geranyl diphosphate (MNXM100; chebi:58057), C10H17O7P2, charge -3, SMILES CC(C)=CCC/C(C)=C/COP(=O)([O-])OP(=O)([O-])[O-]
- diphosphate (MNXM11; chebi:33019), HO7P2, charge -3, SMILES [H]OP(=O)([O-])OP(=O)([O-])[O-]
- (-)-2-carene (MNXM13440; chebi:191224), C10H16, charge 0, SMILES CC1=C[C@@H]2[C@H](CC1)C2(C)C

The same reaction in each source database:
- MetaCyc: geranyl diphosphate => (-)-2-carene + diphosphate
- ModelSEED: Geranyldiphosphate = PPi + H+ + (-)-2-carene

Names: RXN-8577.c
EC numbers: 4.2.3; 4.2.3.-
Source identifiers: MetaCyc RXN-8577, ModelSEED rxn25011
MetaNetX MNXR122382
